Relations of Homo sapiens GANAB in Comparative Toxicogenomics Database, through Pathway Commons
Pathway Commons computed the links between genes from records about chemicals. Many just mean that two genes share a chemical or a treatment in the cited papers.

GANAB has its expression controlled by FGF2 [PMID 37664457].
GANAB is affected by (-)-epigallocatechin 3-gallate [PMID 31195006]; 17beta-hydroxy-17-methylestra-4,9,11-trien-3-one [PMID 17152098]; 4,4'-sulfonyldiphenol [PMID 34186270]; Aflatoxin B2 alpha [PMID 30157460]; Arsenic Trioxide [PMID 19364129]; Bisphenol B [PMID 34186270]; Cuprizon [PMID 34122009]; Enterolactone [PMID 19167446]; Selenium [PMID 19244175]; T-2 toxin [PMID 34581912]; acrolein [PMID 32699268, 32845096]; alpha-pinene [PMID 32699268]; atrazine [PMID 22378314]; benzo[a]pyrene [PMID 27901495, 30157460]; benzo[e]pyrene [PMID 30157460]; bisphenol A [PMID 34186270, 37567409]; bisphenol F [PMID 34186270]; bortezomib [PMID 20977926]; cadmium atom [PMID 35301059]; caffeine [PMID 31195006]; cannabidiol [PMID 34122009]; cobalt dichloride [PMID 19376846]; coumestrol [PMID 19167446]; cyclosporin A [PMID 25562108]; dexamethasone [PMID 25047013].
GANAB is affected by hydralazine [PMID 17183730]; hydrogen peroxide [PMID 21179406]; ivermectin [PMID 32959892]; methapyrilene [PMID 30157460]; ozone [PMID 32699268, 32845096]; ribonucleotide; tert-butyl hydroperoxide [PMID 15336504]; tetrahydropalmatine [PMID 20109541]; thapsigargin [PMID 22378314]; tunicamycin [PMID 29453283]; valproic acid [PMID 17183730, 23179753]; volatile organic compound [PMID 32699268].